EC 2.4.1.17: glucuronosyltransferase (BRENDA) (part 2 of 18)

Vanstapel, F.; Blanckaert, N. Topology and regulation of bilirubin UDP-glucuronyltransferase in sealed native microsomes from rat liver (1988), Arch. Biochem. Biophys., 263, 216-225.
Organisms: Rattus norvegicus, Rattus norvegicus R/A Pfd
Protein: R/A Pfd strain [Rattus norvegicus, Rattus norvegicus R/A Pfd]
Substrates and products: bilirubin + UDPglucuronate -> bilirubin monoglucuronoside + bilirubin diglucuronoside + UDP [Rattus norvegicus, Rattus norvegicus R/A Pfd]
Localisation: endoplasmic reticulum membrane (active site at the lumenal face of the endoplasmic reticulum membrane) [Rattus norvegicus]; microsome [Rattus norvegicus]
Source tissue: liver [Rattus norvegicus]

Odell, G.; Mogilevsky, W.S.; Siegel, F.L. Isolation of an activator of bilirubin glucuronyltransferase from normal and jaundiced Gunn rats (1988), Biochem. Biophys. Res. Commun., 154, 1212-1221.
Organisms: Rattus norvegicus, Rattus norvegicus Gunn, Rattus norvegicus Wistar
Protein: Wistar strain; Gunn strain [Rattus norvegicus]; Gunn strain [Rattus norvegicus Gunn]; Wistar strain [Rattus norvegicus Wistar]
Localisation: microsome [Rattus norvegicus]
Source tissue: liver [Rattus norvegicus]
Subunits: x * 52000 [Rattus norvegicus]; bilirubin UDP-glucuronosyltransferase [Rattus norvegicus]; all values determined by SDS-PAGE [Rattus norvegicus]
Molecular weight: 52000 Da (x * 52000) [Rattus norvegicus]
Storage: 4°C, bilirubin glucuronosyltransferases: isozyme F1 3 weeks stable, isozyme F3 inactivation in 1 week [Rattus norvegicus]

Falany, C.N.; Green, M.D.; Swain, E.; Tephly, T.R. Substrate specificity and characterization of rat liver p-nitrophenol, 3alpha-hydroxysteroid and 17beta-hydroxysteroid UDP-glucuronosyltransferases (1986), Biochem. J., 238, 65-73.
Organisms: Rattus norvegicus
Protein: Sprague-Dawley rat
Substrates and products: 17beta-hydroxy-5alpha-androstan-3-one + UDPglucuronate -> UDP + 17beta-hydroxy-5alpha-androstan-3-one 17O-glucuronide; 4-nitrophenol + UDP-glucuronate -> 4-nitrophenyl beta-D-glucuronide + UDP; chenodeoxycholic acid + UDP-glucuronate -> UDP + ?; etiocholanone + UDPglucuronate -> UDP + etiocholanone O-glucuronide; lithocholic acid + UDPglucuronate -> UDP + ?; testosterone + UDPglucuronate -> UDP + testosterone O-glucuronide
Activators (+): phosphatidylcholine (required by purified preparations for optimal activity); Phospholipids (effect of various phospholipids)
Localisation: microsome
Source tissue: liver
Subunits: 4-nitrophenol UDP-glucuronyltransferase; 3alpha-hydroxysteroid UDP-glucuronyltransferase; all values determined by SDS-PAGE; x * 50000, 17beta-hydroxysteroid UDP-glucuronyltransferase
Molecular weight: 50000 Da (x * 50000, 17beta-hydroxysteroid UDP-glucuronyltransferase)

Roy Chowdhury, J.; Roy Chowdhury, N.; Falany, C.N.; Tephly, T.R.; Arias, I.M. Isolation and characterization of multiple forms of rat liver UDP-glucuronate glucuronosyltransferase (1986), Biochem. J., 233, 827-837.
Organisms: Rattus norvegicus, Rattus norvegicus Wistar
Protein: Wistar strain [Rattus norvegicus, Rattus norvegicus Wistar]
Substrates and products: 1-naphthol + UDP-glucuronate -> naphth-1-yl-beta-D-glucuronide + UDP [Rattus norvegicus, Rattus norvegicus Wistar]; 4-methylumbelliferone + UDP-glucuronate -> UDP + 4-methylumbelliferyl-7-O-beta-D-glucuronide [Rattus norvegicus, Rattus norvegicus Wistar]; 4-nitrophenol + UDP-glucuronate -> 4-nitrophenyl beta-D-glucuronide + UDP [Rattus norvegicus, Rattus norvegicus Wistar]; bilirubin + UDPglucuronate -> bilirubin monoglucuronoside + bilirubin diglucuronoside + UDP [Rattus norvegicus, Rattus norvegicus Wistar]; estradiol-17beta + UDPglucuronate -> estradiol-17beta-3-monoglucuronide + UDP [Rattus norvegicus]; testosterone + UDPglucuronate -> UDP + testosterone O-glucuronide [Rattus norvegicus, Rattus norvegicus Wistar]
Localisation: microsome [Rattus norvegicus]
Source tissue: liver [Rattus norvegicus]
Subunits: additional values for rat isozymes ranging from 51000 to 59000 [Rattus norvegicus]; all values determined by SDS-PAGE [Rattus norvegicus]

Fournel, S.; Gergoire, B.; Magdalou, J.; Carre, M.C.; Lafaurie, C.; Siest, G.; Caubere, P. Inhibition of bilirubin UDPglucuronosyltransferase activity by triphenylacetic acid and related compounds (1986), Biochim. Biophys. Acta, 883, 190-196.
Organisms: Homo sapiens, Rattus norvegicus, Rattus norvegicus Wistar
Protein: Wistar strain [Rattus norvegicus, Rattus norvegicus Wistar]
Substrates and products: bilirubin + UDPglucuronate -> bilirubin monoglucuronoside + bilirubin diglucuronoside + UDP [Homo sapiens, Rattus norvegicus, Rattus norvegicus Wistar]
Inhibitors (-): Triphenylacetic acid (competitive to bilirubin) [Homo sapiens, Rattus norvegicus]
KM: 0.064 mM for bilirubin (2.35 mM UDPglucuronate added) [Rattus norvegicus]; 1.06 mM for UDPglucuronate (0.125 mM bilirubin added) [Rattus norvegicus]
Localisation: microsome [Homo sapiens, Rattus norvegicus]
Source tissue: liver [Homo sapiens, Rattus norvegicus]

Peters, W.H.M.; Jansen, P.L.M.; Nauta, H. The molecular weights of UDP-glucuronyltransferase determined with radiation-inactivation analysis. A molecular model of bilirubin UDP-glucuronyltransferase (1984), J. Biol. Chem., 259, 11701-11706.
Organisms: Rattus norvegicus, Rattus norvegicus Wistar
Protein: Wistar strain [Rattus norvegicus, Rattus norvegicus Wistar]
Substrates and products: bilirubin + UDPglucuronate -> bilirubin monoglucuronoside + bilirubin diglucuronoside + UDP [Rattus norvegicus, Rattus norvegicus Wistar]; bilirubin monoglucuronide + UDPglucuronate -> bilirubin diglucuronide + UDP [Rattus norvegicus, Rattus norvegicus Wistar]; phenolphthalein + UDPglucuronate -> UDP + phenolphthalein O-glucuronide [Rattus norvegicus, Rattus norvegicus Wistar]; testosterone + UDPglucuronate -> UDP + testosterone O-glucuronide [Rattus norvegicus, Rattus norvegicus Wistar]
Localisation: microsome [Rattus norvegicus]
Source tissue: liver [Rattus norvegicus]
Subunits: tetramer (isozyme for conversion of bilirubin monoglucuronide to bilirubin diglucuronide, a + b + c + d, subunits a and b have a low Km for UDPglucuronide, c and d have a high Km for UDP-glucuronide, a and b can catalyze the conversion of bilirubin to bilirubin monoglucuronide, radiation inactivation) [Rattus norvegicus]
Molecular weight: 41500 Da (bilirubin monoglucuronide forming enzyme, monomeric, radiation inactivation) [Rattus norvegicus]; 73500 Da (estrone UDP-glucuronyltransferase, dimeric enzyme, radiation inactivation) [Rattus norvegicus]; 109000 Da (4-nitrophenol UDP-glucuronyltransferase, dimeric or trimeric enzyme, radiation inactivation) [Rattus norvegicus]; 142000 Da (testosterone UDP-glucuronyltransferase, trimeric or tetrameric enzyme, radiation inactivation) [Rattus norvegicus]; 159000 Da (phenolphthalein UDP-glucuronyltransferase, tetrameric enzyme, radiation inactivation) [Rattus norvegicus]; 175000 Da (formation of bilirubin diglucuronide from bilirubin monoglucuronide, tetrameric enzyme, radiation inactivation) [Rattus norvegicus]
Storage: 22°C, lyophilized microsomes, 15 days [Rattus norvegicus]

Mackenzie, P.I.; Hjelmeland, L.M.; Owens, I.S. Purification and immunochemical characterization of a low-pI form of UDP glucuronosyltransferase from mouse liver (1984), Arch. Biochem. Biophys., 231, 487-497.
Organisms: Mus musculus
Substrates and products: 1-naphthol + UDP-glucuronate -> naphth-1-yl-beta-D-glucuronide + UDP; 3-hydroxybenzo[a]pyrene + UDPglucuronate -> UDP + 3-hydroxybenzo[a]pyrene-O-glucuronide; 4-methylumbelliferone + UDP-glucuronate -> UDP + 4-methylumbelliferyl-7-O-beta-D-glucuronide; 4-nitrophenol + UDP-glucuronate -> 4-nitrophenyl beta-D-glucuronide + UDP; morphine + UDP-glucuronate -> UDP + morphine 3,6-diglucuronide; phenolphthalein + UDPglucuronate -> UDP + phenolphthalein O-glucuronide; testosterone + UDPglucuronate -> UDP + testosterone O-glucuronide
Activators (+): Phospholipids (no effect on glucuronidation of 1-naphthol, 4-nitrophenol, testosterone, 4-methylumbelliferone, morphine); Phospholipids (2fold activation of glucuronidation of 3-hydroxybenzo[a]pyrene, between 3fold and 4fold activation of glucuronidation of phenolphthalein)
Inhibitors (-): immunochemical experiments
Localisation: microsome
Source tissue: liver
Post-translational modification: phospholipoprotein (less than 1 mol phospholipid per mol of enzyme)
Subunits: all values determined by SDS-PAGE; x * 51000
Molecular weight: 51000 Da (x * 51000)
Thermal stability: 24 °C (1 d, more than 50% loss of activity)
Storage: 4°C, at least 6 days

Burchell, B.; Blanckaert, N. Bilirubin mono- and di-glucuronide formation by purified rat liver microsomal bilirubin UDP-glucuronyltransferase (1984), Biochem. J., 223, 461-465.
Organisms: Rattus norvegicus, Rattus norvegicus Wistar
Protein: Wistar strain [Rattus norvegicus, Rattus norvegicus Wistar]
Substrates and products: bilirubin + UDPglucuronate -> bilirubin monoglucuronoside + bilirubin diglucuronoside + UDP [Rattus norvegicus, Rattus norvegicus Wistar]; bilirubin monoglucuronide + UDPglucuronate -> bilirubin diglucuronide + UDP [Rattus norvegicus, Rattus norvegicus Wistar]
Localisation: microsome [Rattus norvegicus]
Source tissue: liver [Rattus norvegicus]

Koster, A.S.; Noordhoek, J. Kinetic properties of the rat intestinal microsomal 1-naphthol:UDP-glucuronosyl transferase. Inhibition by UDP and UDP-N-acetylglucosamine (1983), Biochim. Biophys. Acta, 761, 76-85.
Organisms: Rattus norvegicus, Rattus norvegicus Wistar
Protein: Wistar strain [Rattus norvegicus, Rattus norvegicus Wistar]
Reaction and mechanism: UDP-alpha-D-glucuronate + acceptor = UDP + acceptor beta-D-glucuronoside (sequential bireactant mechanism) [Rattus norvegicus]
Substrates and products: 1-naphthol + UDP-glucuronate -> naphth-1-yl-beta-D-glucuronide + UDP [Rattus norvegicus, Rattus norvegicus Wistar]; testosterone + UDPglucuronate -> UDP + testosterone O-glucuronide [Rattus norvegicus, Rattus norvegicus Wistar]
Metals and ions: Mg2+ (50 mM, activation) [Rattus norvegicus]
Activators (+): Triton X-100 (activation) [Rattus norvegicus]; UDP-N-acetylglucosamine (small activation towards 1-naphthol in MgCl2 activated microsomes) [Rattus norvegicus]
Inhibitors (-): UDP (end product mixed type inhibition towards UDPglucuronic acid and 1-naphthol in latent or partially MgCl2 activated microsomes) [Rattus norvegicus]; UDP-N-acetylglucosamine (full competitive inhibition towards UDPglucuronic acid, mixed-type inhibition towards 1-naphthol) [Rattus norvegicus]
KM: 0.012 mM for testosterone (1-naphthol added, in presence of 5 mM MgCl2 as activator) [Rattus norvegicus]; 0.015 mM for 1-naphthol (no activator present) [Rattus norvegicus]; 0.03 mM for 1-naphthol (presence of 50 mM MgCl2 as activator) [Rattus norvegicus]; 0.067 mM for 1-naphthol (presence of 50 mM MgCl2, 0.1% Triton X-100 as activator) [Rattus norvegicus]; 0.37 mM for UDPglucuronate (2 mM 1-naphthol added, in presence of 50 mM MgCl2) [Rattus norvegicus]; 0.59 mM for UDPglucuronate (0.2 mM 1-naphthol added, no activator present) [Rattus norvegicus]; 0.71 mM for UDPglucuronate (0.2 mM 1-naphthol added, in presence of 50 mM MgCl2, 0.1% Triton X-100 as activator) [Rattus norvegicus]
Localisation: microsome [Rattus norvegicus]
Source tissue: small intestine [Rattus norvegicus]

Falany, C.N.; Tephly, T.R. Separation, purification and characterization of three isoenzymes of UDP-glucuronyltransferase from rat liver microsomes (1983), Arch. Biochem. Biophys., 227, 248-258.
Organisms: Rattus norvegicus
Protein: Sprague-Dawley rat
Substrates and products: 1-naphthol + UDP-glucuronate -> naphth-1-yl-beta-D-glucuronide + UDP; 4-methylumbelliferone + UDP-glucuronate -> UDP + 4-methylumbelliferyl-7-O-beta-D-glucuronide; 4-nitrophenol + UDP-glucuronate -> 4-nitrophenyl beta-D-glucuronide + UDP (3-methylcholanthrene-inducible 4-nitrophenol UDP-glucuronyltransferase and 17-OH steroid UDP-glucuronyltransferase isoenzymes); androsterone + UDPglucuronate -> UDP + androsterone O-glucuronide; beta-estradiol + UDPglucuronate -> beta-estradiol-3-glucuronide + UDP; etiocholanone + UDPglucuronate -> UDP + etiocholanone O-glucuronide (3-OH androgenic UDP-glucuronyltransferase isoenzyme); testosterone + UDPglucuronate -> UDP + testosterone O-glucuronide (isozyme 17-OH steroid UDPGT)
Activators (+): 3-methylcholanthrene (marked induction of hepatic microsomal UDPGT activity, sevenfold increase in the rate of 4-methylumbelliferone glucuronidation, more than 3fold increase towards 4-nitrophenol and fourfold increase towards 1-naphthol)
Localisation: microsome
Source tissue: liver
Subunits: 4-nitrophenol UDP-glucuronyltransferase; all values determined by SDS-PAGE
Molecular weight: 52000 Da (3-OH androgenic UDP-glucuronyltransferase, chromatofocusing and affinity chromatography); 56000 Da (3-methylcholanthrene-inducible 4-nitrophenol UDP-glucuronyltransferase, chromatofocusing and affinity chromatography)
Thermal stability: -60 °C (as pellets with a 1.15% KCl overlay, no apparent loss of activity for three months)
Purification: chromatofocusing and affinity chromatography on UDP-hexanolamine sepharose, three isoenzymes

Hochman, Y.; Zakim, D. A comparison of the kinetic properties of two different forms of microsomal UDPglucuronyltransferase (1983), J. Biol. Chem., 258, 4143-4146.
Organisms: Sus scrofa
Protein: pig
Substrates and products: 4-nitrophenol + UDP-glucuronate -> 4-nitrophenyl beta-D-glucuronide + UDP
Metals and ions: Mn2+ (2.5 mM, activation of GT1P form)
Activators (+): Phospholipids (activities of GT1P and GT2P are stimulated)
Localisation: microsome
Source tissue: liver
Thermal stability: mixtures of enzyme and lipid, under stream of argon, stable at least 8 hours
Storage: -20°C, several months
Purification: overview procedures, two forms: GT1P and GT2P

Matern, H.; Matern, S.; Gerok, W. Isolation and characterization of rat liver microsomal UDP-glucuronosyltransferase activity toward chenodeoxycholic acid and testosterone as a single form of enzyme (1982), J. Biol. Chem., 257, 7422-7429.
Organisms: Rattus norvegicus
Protein: Sprague-Dawley rat
Reaction and mechanism: UDP-alpha-D-glucuronate + acceptor = UDP + acceptor beta-D-glucuronoside (sequential bireactant mechanism)
Substrates and products: chenodeoxycholic acid + UDP-glucuronate -> UDP + ?; chenodeoxycholic acid + UDPgalacturonate -> UDP + chenodeoxycholic acid O-galacturonide; testosterone + UDPglucuronate -> UDP + testosterone O-glucuronide (UDPglucuronate can be substituted by UDPgalacturonate yielding 83-88% of the activity)
Inhibitors (-): UDP-N-acetylglucosamine (inhibition or chenodeoxycholic acid and testosterone glucuronidation); UDPgalactose (inhibition or chenodeoxycholic acid and testosterone glucuronidation); UDPgalacturonic acid (inhibition or chenodeoxycholic acid and testosterone glucuronidation); UDPxylose (inhibition or chenodeoxycholic acid and testosterone glucuronidation)
Specific activity: 0.168 µmol/min/mg (chenodeoxycholic acid, Sprague-Dawley rat treated with phenobarbital); 0.983 µmol/min/mg (testosterone, Sprague-Dawley rat treated with phenobarbital)
Localisation: microsome
Source tissue: liver
Post-translational modification: glycoprotein (no glycoprotein); phospholipoprotein (less than 3 mol phospholipid per mol of enzyme)
Subunits: additional values for rat isozymes ranging from 51000 to 59000; all values determined by SDS-PAGE
Molecular weight: 316000-318000 Da (gel filtration, polyacrylamide gradient slab gel electrophoresis)
Storage: -20°C, at least 1 month

Tukey, R.H.; Tephly, T.R. Purification of properties of rabbit liver estrone and p-nitrophenol UDP-glucuronyltransferases (1981), Arch. Biochem. Biophys., 209, 565-578.
Organisms: Oryctolagus cuniculus
Protein: rabbit
Substrates and products: 4-nitrophenol + UDP-glucuronate -> 4-nitrophenyl beta-D-glucuronide + UDP; estrone + UDPglucuronate -> UDP + estrone 3-O-glucuronide (estrone-specific activity inactive towards 4-nitrophenol)
KM: 0.015 mM for estrone; 1.5 mM for 4-nitrophenol
Localisation: microsome
Source tissue: liver
Subunits: x * 57000; all values determined by SDS-PAGE
Molecular weight: 57000 Da (x * 57000); 230000 Da (gel filtration)
pH optimum: 7.5 (4-nitrophenol); 8-9 (estrone)
Storage: 0°C, half-life 18-20 days
Purification: ammonium sulfate precipitation, chromatography on DEAE-cellulose and affinity chromatography on UDP-hexanolamine sepharose

Singh, O.M.; Graham, A.B.; Wood, G.C. The phospholipid-dependence of UDP glucuronosyltransferase. Purification, delipidation and reconstitution of microsomal enzyme from guinea-pig liver (1981), Eur. J. Biochem., 116, 311-316.
Organisms: Cavia porcellus
Protein: domestic guinea pig
Substrates and products: 4-nitrophenol + UDP-glucuronate -> 4-nitrophenyl beta-D-glucuronide + UDP
Specific activity: a range from 0.5 to 3.8 for 4-nitrophenol as substrate
Localisation: microsome
Source tissue: liver
Post-translational modification: phospholipoprotein (composition)
Subunits: x * 55000; all values determined by SDS-PAGE
Molecular weight: 55000 Da (x * 55000)
Purification: ammonium sulfate precipitation and chromatography on DEAE-cellulose and DEAE-sephadex, 98% delipidation by hydroxyapatite chromatography caused 91-99% inactivation
Renaturation: reactivation of lipid-depleted enzyme

Burchell, B.; Weatherill, P. 4-Nitrophenol UDPglucuronyltransferase (rat liver) (1981), Methods Enzymol., 77, 169-177.
Organisms: Rattus norvegicus, Rattus norvegicus Wistar
Protein: Wistar strain [Rattus norvegicus, Rattus norvegicus Wistar]
Substrates and products: 1-naphthol + UDP-glucuronate -> naphth-1-yl-beta-D-glucuronide + UDP [Rattus norvegicus, Rattus norvegicus Wistar]; 4-nitrophenol + UDP-glucuronate -> 4-nitrophenyl beta-D-glucuronide + UDP [Rattus norvegicus, Rattus norvegicus Wistar]; morphine + UDP-glucuronate -> UDP + morphine 3,6-diglucuronide [Rattus norvegicus, Rattus norvegicus Wistar]; testosterone + UDPglucuronate -> UDP + testosterone O-glucuronide [Rattus norvegicus, Rattus norvegicus Wistar]
Metals and ions: Mg2+ (2 to 20 mM, 30% increased activity) [Rattus norvegicus]
Activators (+): Alkyl ketones (activation) [Rattus norvegicus]; Diethylnitrosamine (2fold to 3fold activation towards 2-aminophenol) [Rattus norvegicus]
Inhibitors (-): Lubrol 12A9 [Rattus norvegicus]; not inhibitory: N-ethylmaleimide [Rattus norvegicus]
Localisation: microsome [Rattus norvegicus]
Source tissue: liver [Rattus norvegicus]
Subunits: x * 57000, SDS-polyacrylamide gel electrophoresis [Rattus norvegicus]; additional values for rat isozymes ranging from 51000 to 59000 [Rattus norvegicus]; all values determined by SDS-PAGE [Rattus norvegicus]
Molecular weight: 57000 Da (x * 57000, SDS-polyacrylamide gel electrophoresis) [Rattus norvegicus]
Thermal stability: 37 °C (inactivation in 15 min) [Rattus norvegicus]
Storage: -20°C, 20% w/v glycerol, complete loss of activity [Rattus norvegicus]; 0°C, half-life 18-20 days [Rattus norvegicus]
Purification: several methods including chromatofocusing, combined with anion exchange chromatography and/or affinity chromatography of UDP-hexanolamine Sepharose [Rattus norvegicus]

Tukey, R.H.; Tephly, T.R. Estrone and 4-nitrophenol UDPglucuronyltransferases (rabbit liver) (1981), Methods Enzymol., 77, 177-188.
Organisms: Oryctolagus cuniculus
Protein: rabbit
Substrates and products: 4-nitrophenol + UDP-glucuronate -> 4-nitrophenyl beta-D-glucuronide + UDP; estrone + UDPglucuronate -> UDP + estrone 3-O-glucuronide (estrone-specific activity inactive towards 4-nitrophenol); testosterone + UDPglucuronate -> UDP + testosterone O-glucuronide (no activity)
Localisation: microsome
Source tissue: liver
Subunits: x * 57000; all values determined by SDS-PAGE
Molecular weight: 57000 Da (x * 57000)
Purification: ammonium sulfate precipitation, chromatography on DEAE-cellulose and affinity chromatography on UDP-hexanolamine sepharose

Burchell, B. Bilirubin UDPglucuronyltransferase (1981), Methods Enzymol., 77, 188-192.
Organisms: Rattus norvegicus
Localisation: microsome
Source tissue: liver
Subunits: x * 57000, SDS-polyacrylamide gel electrophoresis; additional values for rat isozymes ranging from 51000 to 59000; all values determined by SDS-PAGE
Molecular weight: 57000 Da (x * 57000, SDS-polyacrylamide gel electrophoresis)

Bock, K.W.; Lilienblum, W.; Pfeil, H. Conversion of benzo[a]pyrene-3,6-quinone to quinol glucuronides with rat liver microsomes or purified NADPH-cytochrome c reductase and UDP-glucuronosyltransferase (1980), FEBS Lett., 121, 269-272.
Organisms: Rattus norvegicus
Substrates and products: benzo[a]pyrene 3,6-quinone + UDPglucuronate -> benzo[a]pyrene 3,6-quinol glucuronide + UDP (product: no information to which positions 3-, 6-, or both the glucuronate is attached)
Localisation: microsome
Source tissue: liver
Storage: 4ΒΊC, purified GT1 with addition of egg lecithin, stable for 4 weeks, with loss of 25% of activity

Weatherill, P.J.; Burchell, B. The separation and purification of rat liver UDP-glucuronyltransferase activities towards testosterone and oestrone (1980), Biochem. J., 189, 377-380.
Organisms: Rattus norvegicus, Rattus norvegicus Wistar
Protein: Wistar strain [Rattus norvegicus, Rattus norvegicus Wistar]
Substrates and products: 4-nitrophenol + UDP-glucuronate -> 4-nitrophenyl beta-D-glucuronide + UDP [Rattus norvegicus, Rattus norvegicus Wistar]; estrone + UDPglucuronate -> UDP + estrone 3-O-glucuronide [Rattus norvegicus, Rattus norvegicus Wistar]; testosterone + UDPglucuronate -> UDP + testosterone O-glucuronide (low transferase activity during purification, not detectable in the final enzyme preparation in the absence of phospholipid, detectable after reconstitution with phosphatidylcholine liposomes) [Rattus norvegicus, Rattus norvegicus Wistar]
Localisation: microsome [Rattus norvegicus]
Source tissue: liver [Rattus norvegicus]
Purification: several methods including chromatofocusing, combined with anion exchange chromatography and/or affinity chromatography of UDP-hexanolamine Sepharose [Rattus norvegicus]

Burchell, B. Isolation and purification of bilirubin UDP-glucuronyl-transferase from rat liver (1980), FEBS Lett., 111, 131-135.
Organisms: Rattus norvegicus, Rattus norvegicus Wistar
Protein: Wistar strain [Rattus norvegicus, Rattus norvegicus Wistar]
Substrates and products: 4-nitrophenol + UDP-glucuronate -> 4-nitrophenyl beta-D-glucuronide + UDP [Rattus norvegicus, Rattus norvegicus Wistar]; bilirubin + UDPglucuronate -> bilirubin monoglucuronoside + bilirubin diglucuronoside + UDP (no activity can be detected until highly purified fractions are reconstituted with lecithin liposomes) [Rattus norvegicus, Rattus norvegicus Wistar]
Localisation: microsome [Rattus norvegicus]
Source tissue: liver [Rattus norvegicus]

Leakey, J.E.A. An improved assay technique for uridine diphosphate glucuronosyltransferase activity towards 5-hydroxytryptamine and some properties of the enzyme (1978), Biochem. J., 175, 1119-1124.
Organisms: Felis catus, Mus musculus, Rattus norvegicus, Rattus norvegicus Gunn, Rattus norvegicus Wistar
Protein: Wistar strain; Gunn strain; bilirubin UDP-glucuronosyltransferase not in Gunn strain; distribution in Wistar and Gunn strain [Rattus norvegicus]; Gunn strain; bilirubin UDP-glucuronosyltransferase not in Gunn strain; distribution in Wistar and Gunn strain [Rattus norvegicus Gunn]; Wistar strain [Rattus norvegicus Wistar]
Substrates and products: bilirubin + UDPglucuronate -> bilirubin monoglucuronoside + bilirubin diglucuronoside + UDP (Gunn strain liver enzyme inactive) [Rattus norvegicus, Rattus norvegicus Gunn, Rattus norvegicus Wistar]; bilirubin + UDPglucuronate -> bilirubin monoglucuronoside + bilirubin diglucuronoside + UDP (cat liver enzyme active) [Felis catus]; serotonin + UDPglucuronate -> tryptamine 5-O-beta-D-glucuronide + UDP (i.e. 5-hydroxytryptamine, liver enzyme inactive) [Felis catus]; serotonin + UDPglucuronate -> tryptamine 5-O-beta-D-glucuronide + UDP (Gunn strain liver enzyme active) [Rattus norvegicus, Rattus norvegicus Gunn, Rattus norvegicus Wistar]
Activators (+): Diethylnitrosamine (5-10 fold increased activity towards o-aminophenol) [Rattus norvegicus]; Digitonin [Rattus norvegicus]; Digitonin (7fold to 12fold increased activity) [Mus musculus]; UDP-N-acetylglucosamine (activation) [Mus musculus, Rattus norvegicus]
Localisation: microsome [Mus musculus, Rattus norvegicus, Felis catus]
Source tissue: duodenum [Rattus norvegicus]; kidney [Mus musculus, Rattus norvegicus]; liver [Mus musculus, Rattus norvegicus, Felis catus]; lung [Rattus norvegicus]
pH optimum: 7.7 [Mus musculus]

Burchell, B. Substrate specificity and properties of uridine diphosphate glucuronyltransferase purified to apparent homogeneity from phenobarbital-treated rat liver (1978), Biochem. J., 173, 749-757.
Organisms: Rattus norvegicus, Rattus norvegicus Wistar
Protein: Wistar strain [Rattus norvegicus, Rattus norvegicus Wistar]
Substrates and products: 1-naphthol + UDP-glucuronate -> naphth-1-yl-beta-D-glucuronide + UDP [Rattus norvegicus, Rattus norvegicus Wistar]; 4-nitrophenol + UDP-glucuronate -> 4-nitrophenyl beta-D-glucuronide + UDP [Rattus norvegicus, Rattus norvegicus Wistar]; morphine + UDP-glucuronate -> UDP + morphine 3,6-diglucuronide [Rattus norvegicus, Rattus norvegicus Wistar]
Activators (+): Diethylnitrosamine (10 mM, 2-3fold increase activity towards 2-aminophenol) [Rattus norvegicus]
KM: 5.4 mM for UDPglucuronic acid [Rattus norvegicus]
Localisation: microsome [Rattus norvegicus]
Source tissue: liver [Rattus norvegicus]
Subunits: x * 57000, SDS-polyacrylamide gel electrophoresis [Rattus norvegicus]; additional values for rat isozymes ranging from 51000 to 59000 [Rattus norvegicus]; all values determined by SDS-PAGE [Rattus norvegicus]
Molecular weight: 57000 Da (x * 57000, SDS-polyacrylamide gel electrophoresis) [Rattus norvegicus]
Thermal stability: 37 °C (inactivation in 15 min) [Rattus norvegicus]
Storage: -20°C, 20% w/v glycerol, complete loss of activity [Rattus norvegicus]; 0°C, half-life 18-20 days [Rattus norvegicus]

Gorski, J.P.; Kasper, C.B. Purification and properties of microsomal UDP-glucuronosyltransferase from rat liver (1977), J. Biol. Chem., 252, 1336-1343.
Organisms: Rattus norvegicus
Protein: Sprague-Dawley rat
Substrates and products: 4-nitrophenol + UDP-glucuronate -> 4-nitrophenyl beta-D-glucuronide + UDP
Localisation: microsome
Source tissue: liver
Subunits: x * 59000, SDS-polyacrylamide gel electrophoresis; additional values for rat isozymes ranging from 51000 to 59000; all values determined by SDS-PAGE
Molecular weight: 59000 Da (x * 59000, SDS-polyacrylamide gel electrophoresis)
Storage: -20ºC, completely stable for 3.5 months; 4°C, at least 2 days

Burchell, B. Purification of UDP-glucuronyltransferase from untreated rat liver (1977), FEBS Lett., 78, 101-104.
Organisms: Rattus norvegicus, Rattus norvegicus Wistar
Protein: Wistar strain [Rattus norvegicus, Rattus norvegicus Wistar]
Substrates and products: 4-nitrophenol + UDP-glucuronate -> 4-nitrophenyl beta-D-glucuronide + UDP [Rattus norvegicus, Rattus norvegicus Wistar]
Localisation: microsome [Rattus norvegicus]
Source tissue: liver [Rattus norvegicus]
Subunits: x * 57000, SDS-polyacrylamide gel electrophoresis [Rattus norvegicus]; additional values for rat isozymes ranging from 51000 to 59000 [Rattus norvegicus]; all values determined by SDS-PAGE [Rattus norvegicus]
Molecular weight: 57000 Da (x * 57000, SDS-polyacrylamide gel electrophoresis) [Rattus norvegicus]
Storage: 0°C, half-life 18-20 days [Rattus norvegicus]

Burchell, B. Studies on the purification of rat liver uridine diphosphate glucuronyltransferase (1977), Biochem. J., 161, 543-549.
Organisms: Rattus norvegicus, Rattus norvegicus Wistar
Protein: Wistar strain [Rattus norvegicus, Rattus norvegicus Wistar]
Substrates and products: 4-nitrophenol + UDP-glucuronate -> 4-nitrophenyl beta-D-glucuronide + UDP [Rattus norvegicus, Rattus norvegicus Wistar]; bilirubin + UDPglucuronate -> bilirubin monoglucuronoside + bilirubin diglucuronoside + UDP (no activity) [Rattus norvegicus, Rattus norvegicus Wistar]
Activators (+): Diethylnitrosamine (10 mM, 3.4fold activation) [Rattus norvegicus]
Localisation: microsome [Rattus norvegicus]
Source tissue: liver [Rattus norvegicus]
Storage: 0°C, 30 days, 4-nitrophenol UDP-glucuronosyltransferase loses 11% of activity, 2-aminophenol UDP-glucuronosyltransferase loses 19% of activity [Rattus norvegicus]

Zakim, D.; Vessey, D.A. The properties of uridine diphosphate glucuronyltransferase(s) which catalyse the synthesis of steroid glucuronides in microsomal fractions from guinea-pig liver (1976), Biochem. J., 157, 667-673.
Organisms: Cavia porcellus
Protein: domestic guinea pig
Substrates and products: estrone + UDPglucuronate -> UDP + estrone 3-O-glucuronide; testosterone + UDPglucuronate -> UDP + testosterone O-glucuronide
Metals and ions: Mn2+ (1 mM, activation)
Activators (+): Mersalyl (maximal activation towards estrone, estradiol and testosterone at 1 mM); Phospholipase A (stimulation of glucuronidation of estradiol and estrone, inhibition of glucuronidation of testosterone in whole microsomes); UDP-N-acetylglucosamine (no significant activation towards steroids as aglycones)
Inhibitors (-): Phospholipase A (potentiates end-product inhibition in whole microsomes: inhibition of glucuronidation of testosterone, stimulation of glucuronidation of estradiol and estrone)
Localisation: microsome
Source tissue: liver

Rao, M.L.; Rao, G.S.; Breuer, H. Investigations on the kinetic properties of estrone glucuronyltransferase from pig kidney (1976), Biochim. Biophys. Acta, 452, 89-100.
Organisms: Sus scrofa
Protein: pig
Substrates and products: estrone + UDPglucuronate <=> UDP + estrone 3-O-glucuronide (affinity increases during storage period at -20ºC for more than 4 months)
Metals and ions: Ca2+ (10 mM, 30% activation); Mg2+ (10 mM, 30% activation)
Inhibitors (-): ATP; bilirubin (linear noncompetitive inhibition towards estrone); Cd2+ (complete inactivation at 10 mM); Cu2+ (10 mM, complete inactivation); EDTA (not inhibited); estradiol (17alpha or 17beta, noncompetitive inhibition towards estrone); estriol (linear noncompetitive inhibition towards estrone); Hg2+ (complete inactivation); dithioerythritol; not inhibitory: N-ethylmaleimide; product inhibition; p-chloromercuribenzoate; Phenolphthalein (linear noncompetitive inhibition towards estrone); testosterone (linear noncompetitive inhibition towards estrone); UDP (noncompetitive inhibition towards UDPglucuronic acid at saturating concentration of UDPglucuronic acid, linear and uncompetitive inhibition with saturating concentration of estrone and varying concentration of UDPglucuronic acid)
KM: 0.0035 mM for estrone; 0.025 mM for UDPglucuronic acid
Localisation: microsome
Source tissue: kidney
pH optimum: 7.3-8.7 (estrone)
Temperature optimum: 55 °C
Temperature range: 2-45 °C (linear estrone glucuronide formation)
Thermal stability: 30 °C (15 min, absence of substrates, slight inactivation); 48 °C (15 min, 50% loss of activity); 70 °C (15 min, complete inactivation)
Storage: -20°C, microsomal preparation, more than 4 months

Zakim, D.; Vessey, D.A. Membrane dependence of uridine diphosphate glucuronosyltransferase: effect of the membrane on kinetic properties (1974), Biochem. Soc. Trans., 2, 1165-1167.
Organisms: Homo sapiens
Localisation: microsome
Source tissue: liver

Graham, A.B.; Pechey, D.T.; Wood, G.C.; Woodcock, B.G. The role of the microsomal membrane in control of uridine diphosphate glucuronosyltransferase in vitro and in vivo (1974), Biochem. Soc. Trans., 2, 1167-1172.
Organisms: Cavia porcellus, Rattus norvegicus
Protein: domestic guinea pig [Cavia porcellus]
Activators (+): Phospholipase A (in presence of Ca2+ activation of glucuronidation of 4-nitrophenol, effect can be stimulated by addition of lysophosphatidylcholine, linoleic acid or arachidonic acid or equimolar mixtures of them) [Cavia porcellus, Rattus norvegicus]
Localisation: microsome [Cavia porcellus, Rattus norvegicus]
Source tissue: liver [Cavia porcellus, Rattus norvegicus]